POU5F1: pathway-derived functional interactions
Reactome functional interaction network. Organism: Homo sapiens.

- POU5F1 acts on [activation, same complex, shared input] SOX2.
- POU5F1 acts on [expression control, same reaction] FGF4.
- POU5F1 acts on [expression control] BIN1, DDC, EBF3, GADD45A, HMGB1, HMGB2, HOXC5, HOXC6, IL7, MAB21L1, MEF2C, MSC, MYOG, NLE1, PDGFRA, PRRX1, SHOX, SPRR3, TFEC, VIP, ZMYND8.
- POU5F1 acts on and is inhibited (-) by [activation, inhibition, same complex, shared input] SALL4.
- POU5F1 acts on and is inhibited (-) by [activation, inhibition] NR6A1.
- POU5F1 inhibits (-) and is acted on by [activation, expression control, inhibition, same complex, same reaction, shared input] NANOG.
- POU5F1 inhibits (-) and is acted on by [activation, inhibition, same complex, same reaction, shared input] CTNNB1.
- POU5F1 inhibits (-) and is acted on by [activation, inhibition, same complex, shared input] SMAD2, SMAD3, SMAD4, TBPL2.
- POU5F1 inhibits (-) and is acted on by [activation, inhibition, same complex] FOXH1.
- POU5F1 inhibits (-) and is acted on by [activation, inhibition, same reaction] BMP4.
- POU5F1 inhibits (-) and is acted on by [activation, inhibition] EOMES, LEF1, TCF7, TRIM33.
- POU5F1 is acted on by [expression control] CEBPB, CEBPD, RARA, SP1, SP3.
- POU5F1 is functionally linked, without direction, to [same complex, same reaction, shared input] TFAP2A.
- POU5F1 is functionally linked, without direction, to [same complex, shared input] FOXP1, KLF4, MYB, PBX1, PRDM14, STAT3, TFAP2C, ZSCAN10.
- POU5F1 is functionally linked, without direction, to [same reaction] EPAS1, NR5A1, POU3F1, WNT3A, ZIC3.